A KEGG ortholog group

## Pathways
- Bile secretion (map04976)

## Diseases
- Primary bile acid malabsorption (H01016)

## Functional classification
- KEGG Orthology (KO) > Brite Hierarchies > Protein families: signaling and cellular processes > Transporters
- Transporters > Solute carrier family (SLC) > SLC10: Sodium bile salt cotransporter

This ortholog is solute carrier family 10 (sodium/bile acid cotransporter), member 2.
KEGG ortholog K14342
Symbol: SLC10A2, ASBT

## Genes in model organisms
- Homo sapiens (human): SLC10A2
- Mus musculus (house mouse): Slc10a2
- Rattus norvegicus (rat): Slc10a2
- Danio rerio (zebrafish): slc10a2

## Cross-references
- GO: 0008508
- TC: 2.A.28.1.2

## References
- Geyer J et al. The solute carrier family SLC10: more than a family of bile acid transporters regarding function and phylogenetic relationships. Naunyn Schmiedebergs Arch Pharmacol 372:413-31 (2006) doi:10.1007/s00210-006-0043-8
